Relations of Homo sapiens TMEM243 in Comparative Toxicogenomics Database, through Pathway Commons
This database curates links between chemicals and genes. Its gene-to-gene pairs are inferred by rule, often only because both genes are linked to the same chemical, so the cited papers may not show a direct effect.

TMEM243 has its expression controlled by NOG [PMID 27188386].
TMEM243 is affected by Arsenic Trioxide [PMID 15894607]; N(alpha)-methyl-L-tryptophan [PMID 31054353]; Selenium [PMID 19244175]; acrylamide [PMID 32763439]; aflatoxin B1 [PMID 20106945]; all-trans-retinoic acid [PMID 15894607]; benzo[a]pyrene [PMID 27901495, 32234424]; cisplatin [PMID 27392435]; cobalt dichloride [PMID 19320972, 19376846]; copper(II) sulfate [PMID 19549813]; cyclosporin A [PMID 20106945, 27989131]; dorsomorphin [PMID 27188386]; doxorubicin [PMID 15556294, 18510171]; entinostat [PMID 27188386]; hydrogen peroxide [PMID 18951874]; methylmercury chloride [PMID 23179753]; paclitaxel [PMID 15556294]; paracetamol [PMID 22230336, 33387578]; temozolomide [PMID 31758290]; theophylline [PMID 18951874]; tunicamycin [PMID 22378314]; valproic acid [PMID 23179753, 24383497, 25979313, 26272509, 27188386, 28001369 and 1 more].